Mtmr2 (MGI:MGI:1924366)
Organism: Mus musculus
Type: Gene Ontology causal activity model

Annotated activities:
- Mtmr2 has identical protein binding; input Mtmr2 [physical interaction: PMID 16399794]
- Mtmr2 acts causally upstream of or within myelin assembly (occurs in sciatic nerve) [genetic interaction, mutant phenotype: PMID 22028665]
- Mtmr2 acts causally upstream of or within neuron development [genetic interaction: PMID 22028665]
- Mtmr2 acts causally upstream of or within phosphatidylinositol dephosphorylation [direct assay: PMID 16399794]
- Mtmr2 acts causally upstream of or within phosphatidylinositol metabolic process (occurs in fibroblast) [mutant phenotype: PMID 22028665]
- Mtmr2 acts causally upstream of or within myelin assembly (occurs in common peroneal nerve) [genetic interaction, mutant phenotype: PMID 22028665]
- Mtmr2 acts causally upstream of or within negative regulation of myelination (occurs in Schwann cell; occurs in dorsal root ganglion) [mutant phenotype: PMID 19587293]
- Mtmr2 acts causally upstream of or within negative regulation of myelination [genetic interaction: PMID 22028665]
- Mtmr2 acts causally upstream of or within myelin assembly [genetic interaction: PMID 22028665]
- Mtmr2 acts causally upstream of or within dephosphorylation [direct assay: PMID 16399794]
- Mtmr2 acts causally upstream of or within phosphatidylinositol metabolic process (occurs in Schwann cell) [mutant phenotype: PMID 22028665]
- Mtmr2 has phosphatidylinositol phosphate phosphatase activity; occurs in Schwann cell [mutant phenotype: PMID 22028665]
- Mtmr2 has protein binding; input Sbf2 [physical interaction: PMID 16399794]
Other statements:
- Mtmr2 (located in cytoplasm (part of myelinating Schwann cell)) [direct assay: PMID 12837694]
- Mtmr2 (located in cytoplasm) [direct assay: PMID 16399794]
- Mtmr2 (located in vacuolar membrane) [direct assay: PMID 16399794]